The MCFD2/LMAN1 Complex Receptor (MLM-CR) Family (TC 9.B.417)

Transporter Classification Database family. Class 9: Incompletely Characterized Transport Systems; subclass 9.B: Putative transport proteins.

The MCFD2/LMAN1 Complex Receptor (MLM-CR) Family LMAN ( a mannose-specific lectin, Ergic-53; 510 aas with two TMSs, N- and C-terminal) and MCFD2 of 146 aas and one N-terminal TMS, form a complex that recognizes sugar residues of glycoproteins, glycolipids, or glycosylphosphatidyl inositol anchors, It may be involved in the sorting and/or recycling of proteins, lipids, or both. The LMAN1-MCFD2 complex forms a specific cargo receptor for the ER-to-Golgi transport of selected proteins (Nufer et al. 2003; Zhang et al. 2003). It plays a role in the secretion of coagulation factors. A 1.60 Å resolution crystal structure of the ERGIC-53(CRD)-MCFD2 complex is available showing that MCFD2, but not ERGIC-53-CRD, exhibits conformational plasticity that may be relevant to its accommodation of various polypeptide ligands (Satoh et al. 2020). The LMAN1-MCFD2 complex is a cargo receptor for the ER-Golgi transport of alpha1-antitrypsin (Zhang et al. 2022).